EC 1.1.3.10: pyranose oxidase (BRENDA) (part 6 of 10)
Reaction: D-glucose + O2 = 2-dehydro-D-glucose + H2O2

kcat (continued):
- 1.88 s-1 for D-fructose (substrate D-fructose (constant O2 concentration), activity determined spectrophotometrically at 420 nm by measuring formation of H2O2 with a horse-radish peroxidase-coupled assay using 2,2'-azinobis(3-ethylbenzthiazolinesulfonic acid) as the chromogen, 30°C, pH 6.5); Phanerodontia chrysosporium [Pisanelli 2009]
- 1.95 s-1 for D-galactose (pH 6.5, 30°C, recombinant enzyme); Aspergillus nidulans [Pisanelli 2012]
- 1.96 s-1 for D-galactose (T169N, mutant, substrate D-galactose, 2,2'-azinobis(3-ethylbenzthiazoline-6-sulfonic acid)-peroxidase assay); Trametes ochracea [Salaheddin 2009]
- 1.99 s-1 for D-galactose (E542R mutant, substrate D-galactose (O2 concentration constant), standard chromogenic ABTS assay (azino-bis-(3-ethylbenzthiazolin-6-sulfonic acid), horse-radish peroxidase, measuring absorbtion at 420 nm), pH 6.5, 30°C); Trametes ochracea [Spadiut 2009b]
- 10.1 s-1 for 2-methyl-1,4-benzoquinone (pH 6.5, 30°C, recombinant enzyme); Aspergillus nidulans [Pisanelli 2012]
- 102 s-1 for ferricenium ion (L537G/E542R mutant, substrate ferricenium ion (D-glucose concentration constant, 100 mM), standard chromogenic ABTS assay (azino-bis-(3-ethylbenzthiazolin-6-sulfonic acid), horse-radish peroxidase, measuring absorbtion at 420 nm), pH 6.5, 30°C); Trametes ochracea [Spadiut 2009b]
- 108 s-1 for 2,6-dichloroindophenol (substrate 2,6-dichloroindophenol (constant D-glucose concentration, 20 mM), activity determined spectrophotometrically at 420 nm by measuring formation of H2O2 with a horse-radish peroxidase-coupled assay using 2,2'-azinobis(3-ethylbenzthiazolinesulfonic acid) as the chromogen, 30°C, pH 6.5); Phanerodontia chrysosporium [Pisanelli 2009]
- 109 s-1 for O2 (substrate O2 (constant D-glucose concentration, 20 mM), activity determined spectrophotometrically at 420 nm by measuring formation of H2O2 with a horse-radish peroxidase-coupled assay using 2,2'-azinobis(3-ethylbenzthiazolinesulfonic acid) as the chromogen, 30°C, pH 6.5); Phanerodontia chrysosporium [Pisanelli 2009]
- 11 s-1 for D-glucose (mutant enzyme T166R, with O2 as electron acceptor, at pH 6.5 and 30°C); Trametes ochracea [Brugger 2014]
- 110 s-1 for D-glucose (mutant enzyme L545C, with 1,4-benzoquinone as electron acceptor, at pH 6.5 and 30°C); Trametes ochracea [Brugger 2014]
- 110 s-1 for ferrocenium hexafluorophosphate (mutant enzyme F454A/S455A/Y456A, using D-glucose as cosubstrate, in 50 mM KH2PO4 buffer (pH 6.5), at 30°C); Trametes ochracea [Spadiut 2010a]
- 111 s-1 for D-glucose (pH 7.0, 37°C); Tricholoma matsutake [Takakura 2003]
- 12 s-1 for D-glucose (mutant enzyme F454N, using O2 as cosubstrate, in 50 mM KH2PO4 buffer (pH 6.5), at 30°C); Trametes ochracea [Spadiut 2010a]
- 12 s-1 for D-glucose (mutant enzyme Q448H, with 1,4-benzoquinone as electron acceptor, at pH 6.5 and 30°C); Trametes ochracea [Brugger 2014]
- 12.5 s-1 for D-glucose (mutant enzyme H450G, in 50 mM phosphate buffer (pH 6.5) at 60°C); Trametes ochracea [Spadiut 2010b]
- 12.5 s-1 for D-glucose (mutant enzyme H450G, pH and temperature not specified in the publication); Trametes ochracea [Tan 2014]
- 127 s-1 for 1,4-benzoquinone (E542R mutant, substrate 1,4-benzoquinone (D-glucose concentration constant, 100 mM), standard chromogenic ABTS assay (azino-bis-(3-ethylbenzthiazolin-6-sulfonic acid), horse-radish peroxidase, measuring absorbtion at 420 nm), pH 6.5, 30°C); Trametes ochracea [Spadiut 2009b]
- 127 s-1 for ferricenium ion (L537W/E542K mutant, substrate ferricenium ion (D-glucose concentration constant, 100 mM), standard chromogenic ABTS assay (azino-bis-(3-ethylbenzthiazolin-6-sulfonic acid), horse-radish peroxidase, measuring absorbtion at 420 nm), pH 6.5, 30°C); Trametes ochracea [Spadiut 2009b]
- 129 s-1 for tetrafluoro-1,4-benzoquinone (pH 6.5, 30°C, recombinant enzyme); Aspergillus nidulans [Pisanelli 2012]
- 13.1 s-1 for 2,6-dichloroindophenol (pH 6.5, 30°C, recombinant enzyme); Aspergillus nidulans [Pisanelli 2012]
- 13.1 s-1 for D-galactose (at pH 6.5 and 25°C); Irpex lacteus [Ai 2014]
- 13.7 s-1 for D-galactose (mutant enzyme T169S, in 50 mM sodium phosphate (pH 7.0), at 25°C); Trametes ochracea [Pitsawong 2010]
- 13.8 s-1 for D-glucose (pH 7.0, 25°C, reductive half-reaction, mutant T169S); Trametes ochracea [Wongnate 2013]
- 130 s-1 for 1,4-benzoquinone (mutant enzyme F454N, using D-glucose as cosubstrate, in 50 mM KH2PO4 buffer (pH 6.5), at 30°C); Trametes ochracea [Spadiut 2010a]
- 134 s-1 for D-glucose (mutant enzyme L547R, with 2,6-dichlorophenolindophenol as electron acceptor, at pH 6.5 and 30°C); Trametes ochracea [Brugger 2014]
- 134 s-1 for D-glucose (mutant enzyme L547R, with ferrocenium ion as electron acceptor, at pH 6.5 and 30°C); Trametes ochracea [Brugger 2014]
- 14.6 s-1 for D-galactose (wild-type, mutant, 50°C, substrate D-galactose (1,4-benzoquinone saturated), pH 6.5, standard 2,2'-azinobis(3-ethylbenzthiazolinesulfonic acid) assay); Trametes ochracea [Spadiut 2009a]
- 142 s-1 for D-glucose (mutant enzyme L545C, with ferrocenium ion as electron acceptor, at pH 6.5 and 30°C); Trametes ochracea [Brugger 2014]
- 15 s-1 for 1,4-benzoquinone (mutant enzyme F454A/S455A/Y456A, using D-glucose as cosubstrate, in 50 mM KH2PO4 buffer (pH 6.5), at 30°C); Trametes ochracea [Spadiut 2010a]
- 15.3 s-1 for D-glucose (pH 7.0, 25°C, reductive half-reaction, wild-type enzyme); Trametes ochracea [Wongnate 2013]
- 15.6 s-1 for D-glucose (N593R, mutant, substrate D-glucose, 2,2'-azinobis(3-ethylbenzthiazoline-6-sulfonic acid)-peroxidase assay); Trametes ochracea [Salaheddin 2009]
- 15.8 s-1 for D-glucose (V546P, mutant, substrate D-glucose, 2,2'-azinobis(3-ethylbenzthiazoline-6-sulfonic acid)-peroxidase assay); Trametes ochracea [Salaheddin 2009]
- 151 s-1 for D-glucose (wild type enzyme, with ferrocenium ion as electron acceptor, at pH 6.5 and 30°C); Trametes ochracea [Brugger 2014]
- 151 s-1 for ferricenium ion (wild-type, substrate ferricenium ion (D-glucose concentration constant, 100 mM), standard chromogenic ABTS assay (azino-bis-(3-ethylbenzthiazolin-6-sulfonic acid), horse-radish peroxidase, measuring absorbtion at 420 nm), pH 6.5, 30°C); Trametes ochracea [Spadiut 2009b]
- 152 s-1 for 1,4-benzoquinone (wild-type, substrate 1,4-benzoquinone (D-glucose concentration constant, 100 mM), standard chromogenic ABTS assay (azino-bis-(3-ethylbenzthiazolin-6-sulfonic acid), horse-radish peroxidase, measuring absorbtion at 420 nm), pH 6.5, 30°C); Trametes ochracea [Spadiut 2009b]
- 152 s-1 for D-glucose (wild type enzyme, with 1,4-benzoquinone as electron acceptor, at pH 6.5 and 30°C); Trametes ochracea [Brugger 2014]
- 158 s-1 for ferricenium hexafluorophosphate (pH 8.0, 30°C, recombinant enzyme); Aspergillus nidulans [Pisanelli 2012]
- 16.3 s-1 for 2-chloro-1,4-benzoquinone (pH 6.5, 30°C, recombinant enzyme); Aspergillus nidulans [Pisanelli 2012]
- 16.3 s-1 for D-glucose (wild type enzyme F454Y, at pH 6.5 and 30°C); Trametes ochracea [Halada 2016]
- 16.8 s-1 for D-glucose (mutant enzyme H450G/V546C, in 50 mM phosphate buffer (pH 6.5) at 60°C); Trametes ochracea [Spadiut 2010b]
- 16.8 s-1 for D-glucose (mutant enzyme H450G/V546C, pH and temperature not specified in the publication); Trametes ochracea [Tan 2014]
- 160 s-1 for 1,4-benzoquinone (wild type enzyme, using D-glucose as cosubstrate, in 50 mM KH2PO4 buffer (pH 6.5), at 30°C); Trametes ochracea [Spadiut 2010a]
- 166 s-1 for D-glucose (mutant enzyme T166R, with 1,4-benzoquinone as electron acceptor, at pH 6.5 and 30°C); Trametes ochracea [Brugger 2014]
- 17 s-1 for D-glucose (mutant enzyme H450Q, using O2 as cosubstrate, in 50 mM KH2PO4 buffer (pH 6.5), at 30°C); Trametes ochracea [Spadiut 2010a]
- 17 s-1 for ferrocenium hexafluorophosphate (mutant enzyme H450Q, using D-galactose as cosubstrate, in 50 mM KH2PO4 buffer (pH 6.5), at 30°C); Trametes ochracea [Spadiut 2010a]
- 171 s-1 for D-galactose (T169G/E542K/V546C, mutant, 50°C, substrate D-galactose (1,4-benzoquinone saturated), pH 6.5, standard 2,2'-azinobis(3-ethylbenzthiazolinesulfonic acid) assay); Trametes ochracea [Spadiut 2009a]
- 173 s-1 for 1,4-benzoquinone (L537G/E542K mutant, substrate 1,4-benzoquinone (D-glucose concentration constant, 100 mM), standard chromogenic ABTS assay (azino-bis-(3-ethylbenzthiazolin-6-sulfonic acid), horse-radish peroxidase, measuring absorbtion at 420 nm), pH 6.5, 30°C); Trametes ochracea [Spadiut 2009b]
- 173 s-1 for 1,4-benzoquinone (L537G/E542R mutant, substrate 1,4-benzoquinone (D-glucose concentration constant, 100 mM), standard chromogenic ABTS assay (azino-bis-(3-ethylbenzthiazolin-6-sulfonic acid), horse-radish peroxidase, measuring absorbtion at 420 nm), pH 6.5, 30°C); Trametes ochracea [Spadiut 2009b]
- 175 s-1 for 1,4-benzoquinone (L537W/E542R mutant, substrate 1,4-benzoquinone (D-glucose concentration constant, 100 mM), standard chromogenic ABTS assay (azino-bis-(3-ethylbenzthiazolin-6-sulfonic acid), horse-radish peroxidase, measuring absorbtion at 420 nm), pH 6.5, 30°C); Trametes ochracea [Spadiut 2009b]
- 181 s-1 for 1,4-benzoquinone (L537W/E542K mutant, substrate 1,4-benzoquinone (D-glucose concentration constant, 100 mM), standard chromogenic ABTS assay (azino-bis-(3-ethylbenzthiazolin-6-sulfonic acid), horse-radish peroxidase, measuring absorbtion at 420 nm), pH 6.5, 30°C); Trametes ochracea [Spadiut 2009b]
- 184 s-1 for 1,4-benzoquinone (L537G mutant, substrate 1,4-benzoquinone (D-glucose concentration constant, 100 mM), standard chromogenic ABTS assay (azino-bis-(3-ethylbenzthiazolin-6-sulfonic acid), horse-radish peroxidase, measuring absorbtion at 420 nm), pH 6.5, 30°C); Trametes ochracea [Spadiut 2009b]
- 186 s-1 for 1,4-benzoquinone (pH 6.5, 30°C, recombinant enzyme); Aspergillus nidulans [Pisanelli 2012]
- 189 s-1 for 1,4-benzoquinone (E542K mutant, substrate 1,4-benzoquinone (D-glucose concentration constant, 100 mM), standard chromogenic ABTS assay (azino-bis-(3-ethylbenzthiazolin-6-sulfonic acid), horse-radish peroxidase, measuring absorbtion at 420 nm), pH 6.5, 30°C); Trametes ochracea [Spadiut 2009b]
- 2 s-1 for 1,4-benzoquinone (mutant enzyme F454P, using D-galactose as cosubstrate, in 50 mM KH2PO4 buffer (pH 6.5), at 30°C); Trametes ochracea [Spadiut 2010a]
- 2 s-1 for D-galactose (mutant enzyme H450Q, using O2 as cosubstrate, in 50 mM KH2PO4 buffer (pH 6.5), at 30°C); Trametes ochracea [Spadiut 2010a]
- 2.06 s-1 for D-glucose (mutant enzyme H167A, pH and temperature not specified in the publication); Trametes ochracea [Tan 2014]
- 2.07 s-1 for D-galactose (R472G, mutant, substrate D-galactose, 2,2'-azinobis(3-ethylbenzthiazoline-6-sulfonic acid)-peroxidase assay); Trametes ochracea [Salaheddin 2009]
- 2.08 s-1 for ferricenium ion (E542R mutant, substrate ferricenium ion (D-galactose concentration constant, 100 mM), standard chromogenic ABTS assay (azino-bis-(3-ethylbenzthiazolin-6-sulfonic acid), horse-radish peroxidase, measuring absorbtion at 420 nm), pH 6.5, 30°C); Trametes ochracea [Spadiut 2009b]
- 2.1 s-1 for D-galactose (wild-type, mutant, 30°C, substrate D-galactose (O2 saturated), pH 6.5, standard 2,2'-azinobis(3-ethylbenzthiazolinesulfonic acid) assay); Trametes ochracea [Spadiut 2009a]
- 2.11 s-1 for ferricenium ion (L537G/E542K mutant, substrate ferricenium ion (D-galactose concentration constant, 100 mM), standard chromogenic ABTS assay (azino-bis-(3-ethylbenzthiazolin-6-sulfonic acid), horse-radish peroxidase, measuring absorbtion at 420 nm), pH 6.5, 30°C); Trametes ochracea [Spadiut 2009b]
- 2.13 s-1 for D-glucose (pH 10.5, 25°C, mutant H167A/H548R); Trametes ochracea [Wongnate 2013]
- 2.34 s-1 for D-galactose (L537G/E542K mutant, substrate D-galactose (O2 concentration constant), standard chromogenic ABTS assay (azino-bis-(3-ethylbenzthiazolin-6-sulfonic acid), horse-radish peroxidase, measuring absorbtion at 420 nm), pH 6.5, 30°C); Trametes ochracea [Spadiut 2009b]
- 2.36 s-1 for D-galactose (L537G/E542R mutant, substrate D-galactose (O2 concentration constant), standard chromogenic ABTS assay (azino-bis-(3-ethylbenzthiazolin-6-sulfonic acid), horse-radish peroxidase, measuring absorbtion at 420 nm), pH 6.5, 30°C); Trametes ochracea [Spadiut 2009b]
- 2.41 s-1 for D-glucose (T169N, mutant, substrate D-glucose, 2,2'-azinobis(3-ethylbenzthiazoline-6-sulfonic acid)-peroxidase assay); Trametes ochracea [Salaheddin 2009]
- 2.47 s-1 for ferricenium ion (L537W/E542R mutant, substrate ferricenium ion (D-galactose concentration constant, 100 mM), standard chromogenic ABTS assay (azino-bis-(3-ethylbenzthiazolin-6-sulfonic acid), horse-radish peroxidase, measuring absorbtion at 420 nm), pH 6.5, 30°C); Trametes ochracea [Spadiut 2009b]
- 2.48 s-1 for D-galactose (L537W/E542R mutant, substrate D-galactose (O2 concentration constant), standard chromogenic ABTS assay (azino-bis-(3-ethylbenzthiazolin-6-sulfonic acid), horse-radish peroxidase, measuring absorbtion at 420 nm), pH 6.5, 30°C); Trametes ochracea [Spadiut 2009b]
- 2.51 s-1 for D-galactose (His-tagged recombinant wild type enzyme, in 50 mM phosphate buffer (pH 6.5) at 60°C); Trametes ochracea [Spadiut 2010b]
- 2.51 s-1 for D-galactose (L537W/E542K mutant, substrate D-galactose (O2 concentration constant), standard chromogenic ABTS assay (azino-bis-(3-ethylbenzthiazolin-6-sulfonic acid), horse-radish peroxidase, measuring absorbtion at 420 nm), pH 6.5, 30°C); Trametes ochracea [Spadiut 2009b]
- 2.51 s-1 for D-galactose (wild type enzyme, pH and temperature not specified in the publication); Trametes ochracea [Tan 2014]
- 2.51 s-1 for D-galactose (wild-type, substrate D-galactose (O2 concentration constant), standard chromogenic ABTS assay (azino-bis-(3-ethylbenzthiazolin-6-sulfonic acid), horse-radish peroxidase, measuring absorbtion at 420 nm), pH 6.5, 30°C); Trametes ochracea [Spadiut 2009b]
- 2.56 s-1 for D-galactose (L537G mutant, substrate D-galactose (O2 concentration constant), standard chromogenic ABTS assay (azino-bis-(3-ethylbenzthiazolin-6-sulfonic acid), horse-radish peroxidase, measuring absorbtion at 420 nm), pH 6.5, 30°C); Trametes ochracea [Spadiut 2009b]
- 2.59 s-1 for D-galactose (E542K mutant, substrate D-galactose (O2 concentration constant), standard chromogenic ABTS assay (azino-bis-(3-ethylbenzthiazolin-6-sulfonic acid), horse-radish peroxidase, measuring absorbtion at 420 nm), pH 6.5, 30°C); Trametes ochracea [Spadiut 2009b]
- 2.59 s-1 for D-galactose (mutant enzyme E542K, in 50 mM phosphate buffer (pH 6.5) at 60°C); Trametes ochracea [Spadiut 2010b]
- 2.66 s-1 for D-galactose (H548I, mutant, substrate D-galactose, 2,2'-azinobis(3-ethylbenzthiazoline-6-sulfonic acid)-peroxidase assay); Trametes ochracea [Salaheddin 2009]
- 2.68 s-1 for ferricenium ion (L537W/E542K mutant, substrate ferricenium ion (D-galactose concentration constant, 100 mM), standard chromogenic ABTS assay (azino-bis-(3-ethylbenzthiazolin-6-sulfonic acid), horse-radish peroxidase, measuring absorbtion at 420 nm), pH 6.5, 30°C); Trametes ochracea [Spadiut 2009b]
- 2.7 s-1 for 1,4-benzoquinone (mutant enzyme F454N, using D-galactose as cosubstrate, in 50 mM KH2PO4 buffer (pH 6.5), at 30°C); Trametes ochracea [Spadiut 2010a]
- 2.7 s-1 for D-galactose (pH 7.0, 25°C, reductive half-reaction, mutant T169G); Trametes ochracea [Wongnate 2013]
- 2.7 s-1 for D-glucose (mutant enzyme L545C, with O2 as electron acceptor, at pH 6.5 and 30°C); Trametes ochracea [Brugger 2014]
- 2.7 s-1 for D-glucose (substrate 1,4-benzoquinone (100 mM D-glucose), pH 4.5); Trametes ochracea [Van Hecke 2009]
- 2.7 s-1 for D-melibiose (mutant enzyme F454N, using O2 as cosubstrate, in 50 mM KH2PO4 buffer (pH 6.5), at 30°C); Trametes ochracea [Spadiut 2010a]
- 2.73 s-1 for D-galactose (wild-type, substrate D-galactose, 2,2'-azinobis(3-ethylbenzthiazoline-6-sulfonic acid)-peroxidase assay); Trametes ochracea [Salaheddin 2009]
- 2.84 s-1 for D-galactose (mutant enzyme H450G/E542K/V546C, in 50 mM phosphate buffer (pH 6.5) at 60°C); Trametes ochracea [Spadiut 2010b]
- 2.9 s-1 for 1,4-benzoquinone (mutant enzyme F454A/Y456A, using D-galactose as cosubstrate, in 50 mM KH2PO4 buffer (pH 6.5), at 30°C); Trametes ochracea [Spadiut 2010a]
- 2.9 s-1 for D-galactose (L537W mutant, substrate D-galactose (O2 concentration constant), standard chromogenic ABTS assay (azino-bis-(3-ethylbenzthiazolin-6-sulfonic acid), horse-radish peroxidase, measuring absorbtion at 420 nm), pH 6.5, 30°C); Trametes ochracea [Spadiut 2009b]
- 2.9 s-1 for D-glucose (mutant T166A/E539K, pH 6.5, 30°C); Trametes sp. [Li 2018]
- 2.9 s-1 for ferrocenium hexafluorophosphate (mutant enzyme F454A/Y456A, using D-galactose as cosubstrate, in 50 mM KH2PO4 buffer (pH 6.5), at 30°C); Trametes ochracea [Spadiut 2010a]
- 205 s-1 for 1,4-benzoquinone (L537W mutant, substrate 1,4-benzoquinone (D-glucose concentration constant, 100 mM), standard chromogenic ABTS assay (azino-bis-(3-ethylbenzthiazolin-6-sulfonic acid), horse-radish peroxidase, measuring absorbtion at 420 nm), pH 6.5, 30°C); Trametes ochracea [Spadiut 2009b]
- 21.16 s-1 for D-glucose (T169G/E542K/V546C, mutant, 30°C, substrate D-glucose (1,4-benzoquinone saturated), pH 6.5, standard 2,2'-azinobis(3-ethylbenzthiazolinesulfonic acid) assay); Trametes ochracea [Spadiut 2009a]
- 21.8 s-1 for D-glucose (T169S, mutant, substrate D-glucose, 2,2'-azinobis(3-ethylbenzthiazoline-6-sulfonic acid)-peroxidase assay); Trametes ochracea [Salaheddin 2009]
- 210 s-1 for ferrocenium hexafluorophosphate (wild type enzyme, using D-glucose as cosubstrate, in 50 mM KH2PO4 buffer (pH 6.5), at 30°C); Trametes ochracea [Spadiut 2010a]
- 22 s-1 for D-glucose (mutant enzyme N593C, with 1 ferrocenium ion as electron acceptor, at pH 6.5 and 30°C); Trametes ochracea [Brugger 2014]
- 22.5 s-1 for D-galactose (pH 7.0, 37°C); Tricholoma matsutake [Takakura 2003]
- 220 s-1 for 1,4-benzoquinone (mutant enzyme H450Q, using D-glucose as cosubstrate, in 50 mM KH2PO4 buffer (pH 6.5), at 30°C); Trametes ochracea [Spadiut 2010a]
- 220 s-1 for 1,4-benzoquinone (mutant enzyme Y456W, using D-glucose as cosubstrate, in 50 mM KH2PO4 buffer (pH 6.5), at 30°C); Trametes ochracea [Spadiut 2010a]
- 228 s-1 for ferricenium hexafluorophosphate (substrate ferricenium hexafluorophosphate (constant D-glucose concentration, 20 mM), activity determined spectrophotometrically at 420 nm by measuring formation of H2O2 with a horse-radish peroxidase-coupled assay using 2,2'-azinobis(3-ethylbenzthiazolinesulfonic acid) as the chromogen, 30°C, pH 6.5); Phanerodontia chrysosporium [Pisanelli 2009]
- 23.6 s-1 for D-glucose (V546G, mutant, substrate D-glucose, 2,2'-azinobis(3-ethylbenzthiazoline-6-sulfonic acid)-peroxidase assay); Trametes ochracea [Salaheddin 2009]
- 25.1 s-1 for D-mannose (pH 7.0, 37°C); Tricholoma matsutake [Takakura 2003]
- 25.4 s-1 for D-xylose (at pH 6.5 and 25°C); Irpex lacteus [Ai 2014]
- 26 s-1 for D-glucose (mutant enzyme L547R, with 1,4-benzoquinone as electron acceptor, at pH 6.5 and 30°C); Trametes ochracea [Brugger 2014]
- 26 s-1 for D-glucose (mutant enzyme Y456W, using O2 as cosubstrate, in 50 mM KH2PO4 buffer (pH 6.5), at 30°C); Trametes ochracea [Spadiut 2010a]
- 265 s-1 for D-glucose (mutant enzyme T166R, with 2,6-dichlorophenolindophenol as electron acceptor, at pH 6.5 and 30°C); Trametes ochracea [Brugger 2014]
- 27 s-1 for D-glucose (mutant enzyme Q448H, with ferrocenium ion as electron acceptor, at pH 6.5 and 30°C); Trametes ochracea [Brugger 2014]
- 27.9 s-1 for sucrose (at pH 6.5 and 25°C); Irpex lacteus [Ai 2014]
- 28.5 s-1 for D-glucose (E542R mutant, substrate D-glucose (O2 concentration constant), standard chromogenic ABTS assay (azino-bis-(3-ethylbenzthiazolin-6-sulfonic acid), horse-radish peroxidase, measuring absorbtion at 420 nm), pH 6.5, 30°C); Trametes ochracea [Spadiut 2009b]
- 282 s-1 for ferricenium ion (L537G mutant, substrate ferricenium ion (D-glucose concentration constant, 100 mM), standard chromogenic ABTS assay (azino-bis-(3-ethylbenzthiazolin-6-sulfonic acid), horse-radish peroxidase, measuring absorbtion at 420 nm), pH 6.5, 30°C); Trametes ochracea [Spadiut 2009b]
- 3 s-1 for 1,4-benzoquinone (mutant enzyme H450Q, using D-galactose as cosubstrate, in 50 mM KH2PO4 buffer (pH 6.5), at 30°C); Trametes ochracea [Spadiut 2010a]
- 3.04 s-1 for 1,4-benzoquinone (pH 6.5, 30°C, recombinant enzyme); Aspergillus oryzae [Pisanelli 2012]
- 3.3 s-1 for 1,4-benzoquinone (mutant enzyme Y456W, using D-galactose as cosubstrate, in 50 mM KH2PO4 buffer (pH 6.5), at 30°C); Trametes ochracea [Spadiut 2010a]
- 3.3 s-1 for D-melibiose (mutant enzyme H450Q, using O2 as cosubstrate, in 50 mM KH2PO4 buffer (pH 6.5), at 30°C); Trametes ochracea [Spadiut 2010a]
- 3.51 s-1 for D-galactose (mutant enzyme H450G, in 50 mM phosphate buffer (pH 6.5) at 60°C); Trametes ochracea [Spadiut 2010b]
- 3.51 s-1 for D-galactose (mutant enzyme H450G, pH and temperature not specified in the publication); Trametes ochracea [Tan 2014]
- 3.8 s-1 for 1,4-benzoquinone (wild type enzyme, using D-galactose as cosubstrate, in 50 mM KH2PO4 buffer (pH 6.5), at 30°C); Trametes ochracea [Spadiut 2010a]
- 3.9 s-1 for D-glucose (mutant enzyme N593C, with 2,6-dichlorophenolindophenol as electron acceptor, at pH 6.5 and 30°C); Trametes ochracea [Brugger 2014]
- 30 s-1 for 1,4-benzoquinone (mutant enzyme F454P, using D-glucose as cosubstrate, in 50 mM KH2PO4 buffer (pH 6.5), at 30°C); Trametes ochracea [Spadiut 2010a]
- 30.9 s-1 for D-glucose (R472L, mutant, substrate D-glucose, 2,2'-azinobis(3-ethylbenzthiazoline-6-sulfonic acid)-peroxidase assay); Trametes ochracea [Salaheddin 2009]
- 31.1 s-1 for maltose (at pH 6.5 and 25°C); Irpex lacteus [Ai 2014]
- 31.6 s-1 for D-glucose (H548I, mutant, substrate D-glucose, 2,2'-azinobis(3-ethylbenzthiazoline-6-sulfonic acid)-peroxidase assay); Trametes ochracea [Salaheddin 2009]
- 31.7 s-1 for D-glucose (L537W/E542R mutant, substrate D-glucose (O2 concentration constant), standard chromogenic ABTS assay (azino-bis-(3-ethylbenzthiazolin-6-sulfonic acid), horse-radish peroxidase, measuring absorbtion at 420 nm), pH 6.5, 30°C); Trametes ochracea [Spadiut 2009b]
- 32.2 s-1 for D-glucose (R472G, mutant, substrate D-glucose, 2,2'-azinobis(3-ethylbenzthiazoline-6-sulfonic acid)-peroxidase assay); Trametes ochracea [Salaheddin 2009]
- 324 s-1 for 1,4-benzoquinone (soluble enzyme, 500 mM glucose used as electron acceptor, pH 5.0); Trametes ochracea [Sukyai 2008]
- 33 s-1 for D-glucose (wild type enzyme, using O2 as cosubstrate, in 50 mM KH2PO4 buffer (pH 6.5), at 30°C); Trametes ochracea [Spadiut 2010a]
- 33.1 s-1 for D-glucose (L537G/E542R mutant, substrate D-glucose (O2 concentration constant), standard chromogenic ABTS assay (azino-bis-(3-ethylbenzthiazolin-6-sulfonic acid), horse-radish peroxidase, measuring absorbtion at 420 nm), pH 6.5, 30°C); Trametes ochracea [Spadiut 2009b]
- 33.8 s-1 for D-glucose (at pH 6.5 and 25°C); Irpex lacteus [Ai 2014]
- 334 s-1 for ferricenium ion (L537W mutant, substrate ferricenium ion (D-glucose concentration constant, 100 mM), standard chromogenic ABTS assay (azino-bis-(3-ethylbenzthiazolin-6-sulfonic acid), horse-radish peroxidase, measuring absorbtion at 420 nm), pH 6.5, 30°C); Trametes ochracea [Spadiut 2009b]
- 34 s-1 for D-glucose (wild-type, mutant, 30°C, substrate D-glucose (O2 saturated), pH 6.5, standard 2,2'-azinobis(3-ethylbenzthiazolinesulfonic acid) assay); Trametes ochracea [Spadiut 2009a]
- 349 s-1 for D-glucose (wild-type, mutant, 30°C, substrate D-glucose (1,4-benzoquinone saturated), pH 6.5, standard 2,2'-azinobis(3-ethylbenzthiazolinesulfonic acid) assay); Trametes ochracea [Spadiut 2009a]
- 35.4 s-1 for D-glucose (wild-type, substrate D-glucose, 2,2'-azinobis(3-ethylbenzthiazoline-6-sulfonic acid)-peroxidase assay); Trametes ochracea [Salaheddin 2009]
- 35.44 s-1 for D-glucose (pH 6.5, 30°C, recombinant enzyme); Aspergillus nidulans [Pisanelli 2012]
- 35.9 s-1 for D-glucose (E542K mutant, substrate D-glucose (O2 concentration constant), standard chromogenic ABTS assay (azino-bis-(3-ethylbenzthiazolin-6-sulfonic acid), horse-radish peroxidase, measuring absorbtion at 420 nm), pH 6.5, 30°C); Trametes ochracea [Spadiut 2009b]
- 35.9 s-1 for D-glucose (mutant enzyme E542K, in 50 mM phosphate buffer (pH 6.5) at 60°C); Trametes ochracea [Spadiut 2010b]
- 36.1 s-1 for D-glucono-1,5-lactone (at pH 6.5 and 25°C); Irpex lacteus [Ai 2014]
- 39.9 s-1 for ferrocenium ion (using D-glucose as cosubstrate, at 30°C, pH 6.5); Lyophyllum shimeji [Salaheddin 2010]
- 4.19 s-1 for D-fructose (at pH 6.5 and 25°C); Irpex lacteus [Ai 2014]
- 4.37 s-1 for 1,4-benzoquinone (E542R mutant, substrate 1,4-benzoquinone (D-galactose concentration constant, 100 mM), standard chromogenic ABTS assay (azino-bis-(3-ethylbenzthiazolin-6-sulfonic acid), horse-radish peroxidase, measuring absorbtion at 420 nm), pH 6.5, 30°C); Trametes ochracea [Spadiut 2009b]
- 4.4 s-1 for D-melibiose (mutant enzyme Y456W, using O2 as cosubstrate, in 50 mM KH2PO4 buffer (pH 6.5), at 30°C); Trametes ochracea [Spadiut 2010a]
- 4.5 s-1 for ferrocenium hexafluorophosphate (mutant enzyme F454P, using D-galactose as cosubstrate, in 50 mM KH2PO4 buffer (pH 6.5), at 30°C); Trametes ochracea [Spadiut 2010a]
- 4.51 s-1 for D-galactose (V546G, mutant, substrate D-galactose, 2,2'-azinobis(3-ethylbenzthiazoline-6-sulfonic acid)-peroxidase assay); Trametes ochracea [Salaheddin 2009]
- 4.6 s-1 for D-glucose (mutant enzyme N593C, with 1,4-benzoquinone as electron acceptor, at pH 6.5 and 30°C); Trametes ochracea [Brugger 2014]
- 4.64 s-1 for 1,4-benzoquinone (L537G mutant, substrate 1,4-benzoquinone (D-galactose concentration constant, 100 mM), standard chromogenic ABTS assay (azino-bis-(3-ethylbenzthiazolin-6-sulfonic acid), horse-radish peroxidase, measuring absorbtion at 420 nm), pH 6.5, 30°C); Trametes ochracea [Spadiut 2009b]
- 4.72 s-1 for 1,4-benzoquinone (L537G/E542K mutant, substrate 1,4-benzoquinone (D-galactose concentration constant, 100 mM), standard chromogenic ABTS assay (azino-bis-(3-ethylbenzthiazolin-6-sulfonic acid), horse-radish peroxidase, measuring absorbtion at 420 nm), pH 6.5, 30°C); Trametes ochracea [Spadiut 2009b]
- 4.73 s-1 for D-glucose (Q448N, mutant, substrate D-glucose, 2,2'-azinobis(3-ethylbenzthiazoline-6-sulfonic acid)-peroxidase assay); Trametes ochracea [Salaheddin 2009]
- 4.75 s-1 for 1,4-benzoquinone (L537G/E542R mutant, substrate 1,4-benzoquinone (D-galactose concentration constant, 100 mM), standard chromogenic ABTS assay (azino-bis-(3-ethylbenzthiazolin-6-sulfonic acid), horse-radish peroxidase, measuring absorbtion at 420 nm), pH 6.5, 30°C); Trametes ochracea [Spadiut 2009b]
- 4.77 s-1 for 1,4-benzoquinone (L537W/E542R mutant, substrate 1,4-benzoquinone (D-galactose concentration constant, 100 mM), standard chromogenic ABTS assay (azino-bis-(3-ethylbenzthiazolin-6-sulfonic acid), horse-radish peroxidase, measuring absorbtion at 420 nm), pH 6.5, 30°C); Trametes ochracea [Spadiut 2009b]
- 4.79 s-1 for 1,4-benzoquinone (wild-type, substrate 1,4-benzoquinone (D-galactose concentration constant, 100 mM), standard chromogenic ABTS assay (azino-bis-(3-ethylbenzthiazolin-6-sulfonic acid), horse-radish peroxidase, measuring absorbtion at 420 nm), pH 6.5, 30°C); Trametes ochracea [Spadiut 2009b]
- 4.87 s-1 for D-galactose (substrate D-galactose (constant O2 concentration), activity determined spectrophotometrically at 420 nm by measuring formation of H2O2 with a horse-radish peroxidase-coupled assay using 2,2'-azinobis(3-ethylbenzthiazolinesulfonic acid) as the chromogen, 30°C, pH 6.5); Phanerodontia chrysosporium [Pisanelli 2009]
- 40.1 s-1 for 2-methoxy-1,4-benzoquinone (substrate 2-methoxy-1,4-benzoquinone (constant D-glucose concentration, 20 mM), activity determined spectrophotometrically at 420 nm by measuring formation of H2O2 with a horse-radish peroxidase-coupled assay using 2,2'-azinobis(3-ethylbenzthiazolinesulfonic acid) as the chromogen, 30°C, pH 6.5); Phanerodontia chrysosporium [Pisanelli 2009]
- 400 s-1 for 1,4-benzoquinone (substrate 1,4-benzoquinone (constant D-glucose concentration, 20 mM), activity determined spectrophotometrically at 420 nm by measuring formation of H2O2 with a horse-radish peroxidase-coupled assay using 2,2'-azinobis(3-ethylbenzthiazolinesulfonic acid) as the chromogen, 30°C, pH 6.5); Phanerodontia chrysosporium [Pisanelli 2009]
- 400 s-1 for ferrocenium hexafluorophosphate (mutant enzyme Y456W, using D-glucose as cosubstrate, in 50 mM KH2PO4 buffer (pH 6.5), at 30°C); Trametes ochracea [Spadiut 2010a]
- 41.4 s-1 for L-sorbose (at pH 6.5 and 25°C); Irpex lacteus [Ai 2014]
- 42 s-1 for D-glucose (wild type enzyme, with O2 as electron acceptor, at pH 6.5 and 30°C); Trametes ochracea [Brugger 2014]
- 420 s-1 for ferrocenium hexafluorophosphate (mutant enzyme F454N, using D-glucose as cosubstrate, in 50 mM KH2PO4 buffer (pH 6.5), at 30°C); Trametes ochracea [Spadiut 2010a]
- 43.9 s-1 for D-glucose (L537G/E542K mutant, substrate D-glucose (O2 concentration constant), standard chromogenic ABTS assay (azino-bis-(3-ethylbenzthiazolin-6-sulfonic acid), horse-radish peroxidase, measuring absorbtion at 420 nm), pH 6.5, 30°C); Trametes ochracea [Spadiut 2009b]
- 44.9 s-1 for D-xylose (substrate D-xylose (constant O2 concentration), activity determined spectrophotometrically at 420 nm by measuring formation of H2O2 with a horse-radish peroxidase-coupled assay using 2,2'-azinobis(3-ethylbenzthiazolinesulfonic acid) as the chromogen, 30°C, pH 6.5); Phanerodontia chrysosporium [Pisanelli 2009]
- 442 s-1 for D-glucose (mutant enzyme T166R, with ferrocenium ion as electron acceptor, at pH 6.5 and 30°C); Trametes ochracea [Brugger 2014]
- 46.5 s-1 for D-glucose (L537W/E542K mutant, substrate D-glucose (O2 concentration constant), standard chromogenic ABTS assay (azino-bis-(3-ethylbenzthiazolin-6-sulfonic acid), horse-radish peroxidase, measuring absorbtion at 420 nm), pH 6.5, 30°C); Trametes ochracea [Spadiut 2009b]
- 46.7 s-1 for ferricenium ion (E542R mutant, substrate ferricenium ion (D-glucose concentration constant, 100 mM), standard chromogenic ABTS assay (azino-bis-(3-ethylbenzthiazolin-6-sulfonic acid), horse-radish peroxidase, measuring absorbtion at 420 nm), pH 6.5, 30°C); Trametes ochracea [Spadiut 2009b]
- 47.2 s-1 for 2-methoxy-1,4-benzoquinone (pH 6.5, 30°C, recombinant enzyme); Aspergillus nidulans [Pisanelli 2012]
- 470 s-1 for ferrocenium hexafluorophosphate (mutant enzyme H450Q, using D-glucose as cosubstrate, in 50 mM KH2PO4 buffer (pH 6.5), at 30°C); Trametes ochracea [Spadiut 2010a]
- 477 s-1 for 1,4-benzoquinone (substrate 1,4-benzoquinone (constant D-glucose concentration, 20 mM), activity determined spectrophotometrically at 420 nm by measuring formation of H2O2 with a horse-radish peroxidase-coupled assay using 2,2'-azinobis(3-ethylbenzthiazolinesulfonic acid) as the chromogen, 30°C, pH 4.5); Phanerodontia chrysosporium [Pisanelli 2009]
- 48.1 s-1 for D-glucose (His-tagged recombinant wild type enzyme, in 50 mM phosphate buffer (pH 6.5) at 60°C); Trametes ochracea [Spadiut 2010b]
- 48.1 s-1 for D-glucose (wild type enzyme, pH and temperature not specified in the publication); Trametes ochracea [Tan 2014]
- 48.1 s-1 for D-glucose (wild-type, substrate D-glucose (O2 concentration constant), standard chromogenic ABTS assay (azino-bis-(3-ethylbenzthiazolin-6-sulfonic acid), horse-radish peroxidase, measuring absorbtion at 420 nm), pH 6.5, 30°C); Trametes ochracea [Spadiut 2009b]
- 49 s-1 for D-glucose (wild type enzyme, at pH 6.5 and 30°C); Trametes ochracea [Halada 2016]
- 49 s-1 for glucose (soluble enzyme, O2 used as electron acceptor, determined in cuvette assay, pH 5.0); Trametes ochracea [Sukyai 2008]
- 5.09 s-1 for 1,4-benzoquinone (L537W/E542K mutant, substrate 1,4-benzoquinone (D-galactose concentration constant, 100 mM), standard chromogenic ABTS assay (azino-bis-(3-ethylbenzthiazolin-6-sulfonic acid), horse-radish peroxidase, measuring absorbtion at 420 nm), pH 6.5, 30°C); Trametes ochracea [Spadiut 2009b]
- 5.34 s-1 for ferricenium ion (wild-type, substrate ferricenium ion (D-galactose concentration constant, 100 mM), standard chromogenic ABTS assay (azino-bis-(3-ethylbenzthiazolin-6-sulfonic acid), horse-radish peroxidase, measuring absorbtion at 420 nm), pH 6.5, 30°C); Trametes ochracea [Spadiut 2009b]
- 5.37 s-1 for 1,4-benzoquinone (L537W mutant, substrate 1,4-benzoquinone (D-galactose concentration constant, 100 mM), standard chromogenic ABTS assay (azino-bis-(3-ethylbenzthiazolin-6-sulfonic acid), horse-radish peroxidase, measuring absorbtion at 420 nm), pH 6.5, 30°C); Trametes ochracea [Spadiut 2009b]
- 5.4 s-1 for D-glucose (substrate D-glucose (air saturated), pH 6.5); Trametes ochracea [Van Hecke 2009]
- 5.4 s-1 for ferrocenium hexafluorophosphate (mutant enzyme F454A/S455A/Y456A, using D-galactose as cosubstrate, in 50 mM KH2PO4 buffer (pH 6.5), at 30°C); Trametes ochracea [Spadiut 2010a]
- 5.42 s-1 for D-glucose (Q448S, mutant, substrate D-glucose, 2,2'-azinobis(3-ethylbenzthiazoline-6-sulfonic acid)-peroxidase assay); Trametes ochracea [Salaheddin 2009]
- 5.48 s-1 for D-xylose (at 30°C, pH 6.5); Lyophyllum shimeji [Salaheddin 2010]
- 5.51 s-1 for D-galactose (wild-type, mutant, 50°C, substrate D-galactose (O2 saturated), pH 6.5, standard 2,2'-azinobis(3-ethylbenzthiazolinesulfonic acid) assay); Trametes ochracea [Spadiut 2009a]
- 5.52 s-1 for 1,4-benzoquinone (E542K mutant, substrate 1,4-benzoquinone (D-galactose concentration constant, 100 mM), standard chromogenic ABTS assay (azino-bis-(3-ethylbenzthiazolin-6-sulfonic acid), horse-radish peroxidase, measuring absorbtion at 420 nm), pH 6.5, 30°C); Trametes ochracea [Spadiut 2009b]

References:
[Takakura 2003] Takakura, Y.; Kuwata, S. Purification, characterization, and molecular cloning of a pyranose oxidase from the fruit body of the basidiomycete,Tricholoma matsutake (2003), Biosci. Biotechnol. Biochem., 67, 2598-2607.
[Sukyai 2008] Sukyai, P.; Rezic, T.; Lorenz, C.; Mueangtoom, K.; Lorenz, W.; Haltrich, D.; Ludwig, R. Comparing soluble and co-immobilized catalysts for 2-ketoaldose production by pyranose 2-oxidase and auxiliary enzymes (2008), J. Biotechnol., 135, 281-290.
[Van Hecke 2009] Van Hecke, W.; Salaheddin, C.; Ludwig, R.; Dewulf, J.; Haltrich, D.; Van Langenhove, H. Biocatalytic cascade oxidation using laccase for pyranose 2-oxidase regeneration (2009), Biores. Technol., 100, 5566-5573.
[Spadiut 2009a] Spadiut, O.; Radakovits, K.; Pisanelli, I.; Salaheddin, C.; Yamabhai, M.; Tan, T.C.; Divne, C.; Haltrich, D. A thermostable triple mutant of pyranose 2-oxidase from Trametes multicolor with improved properties for biotechnological applications (2009), Biotechnol. J., 4, 525-534.
[Salaheddin 2009] Salaheddin, C.; Spadiut, O.; Ludwig, R.; Tan, T.C.; Divne, C.; Haltrich, D.; Peterbauer, C. Probing active-site residues of pyranose 2-oxidase from Trametes multicolor by semi-rational protein design (2009), Biotechnol. J., 4, 535-543.
[Spadiut 2009b] Spadiut, O.; Leitner, C.; Salaheddin, C.; Varga, B.; Vertessy, B.G.; Tan, T.C.; Divne, C.; Haltrich, D. Improving thermostability and catalytic activity of pyranose 2-oxidase from Trametes multicolor by rational and semi-rational design (2009), FEBS J., 276, 776-792.
[Pisanelli 2009] Pisanelli, I.; Kujawa, M.; Spadiut, O.; Kittl, R.; Halada, P.; Volc, J.; Mozuch, M.D.; Kersten, P.; Haltrich, D.; Peterbauer, C. Pyranose 2-oxidase from Phanerochaete chrysosporium--expression in E. coli and biochemical characterization (2009), J. Biotechnol., 142, 97-106.
[Spadiut 2010a] Spadiut, O.; Tan, T.C.; Pisanelli, I.; Haltrich, D.; Divne, C. Importance of the gating segment in the substrate-recognition loop of pyranose 2-oxidase (2010), FEBS J., 277, 2892-2909.
[Spadiut 2010b] Spadiut, O.; Nguyen, T.T.; Haltrich, D. Thermostable variants of pyranose 2-oxidase showing altered substrate selectivity for glucose and galactose (2010), J. Agric. Food Chem., 58, 3465-3471.
[Pitsawong 2010] Pitsawong, W.; Sucharitakul, J.; Prongjit, M.; Tan, T.C.; Spadiut, O.; Haltrich, D.; Divne, C.; Chaiyen, P. A conserved active-site threonine is important for both sugar and flavin oxidations of pyranose 2-oxidase (2010), J. Biol. Chem., 285, 9697-9705.
[Salaheddin 2010] Salaheddin, C.; Takakura, Y.; Tsunashima, M.; Stranzinger, B.; Spadiut, O.; Yamabhai, M.; Peterbauer, C.K.; Haltrich, D. Characterisation of recombinant pyranose oxidase from the cultivated mycorrhizal basidiomycete Lyophyllum shimeji (hon-shimeji) (2010), Microb. Cell Fact., 9, 57.
[Pisanelli 2012] Pisanelli, I.; Wuehrer, P.; Reyes-Dominguez, Y.; Spadiut, O.; Haltrich, D.; Peterbauer, C. Heterologous expression and biochemical characterization of novel pyranose 2-oxidases from the ascomycetes Aspergillus nidulans and Aspergillus oryzae (2012), Appl. Microbiol. Biotechnol., 93, 1157-1166.
[Wongnate 2013] Wongnate, T.; Chaiyen, P. The substrate oxidation mechanism of pyranose 2-oxidase and other related enzymes in the glucose-methanol-choline superfamily (2013), FEBS J., 280, 3009-3027.
[Halada 2016] Halada, P.; Brugger, D.; Volc, J.; Peterbauer, C.K.; Leitner, C.; Haltrich, D. Oxidation of Phe454 in the gating segment inactivates Trametes multicolor pyranose oxidase during substrate turnover (2016), PLoS ONE, 11, e0148108.
[Brugger 2014] Brugger, D.; Krondorfer, I.; Shelswell, C.; Huber-Dittes, B.; Haltrich, D.; Peterbauer, C.K. Engineering pyranose 2-oxidase for modified oxygen reactivity (2014), PLoS ONE, 9, e109242.
[Tan 2014] Tan, T.C.; Spadiut, O.; Gandini, R.; Haltrich, D.; Divne, C. Structural basis for binding of fluorinated glucose and galactose to Trametes multicolor pyranose 2-oxidase variants with improved galactose conversion (2014), PLoS ONE, 9, e86736.
[Ai 2014] Ai, M.; Wang, F.; Zhang, Y.; Huang, F. Purification of pyranose oxidase from the white rot fungus Irpex lacteus and its cooperation with laccase in lignin degradation (2014), Process Biochem., 49, 2191-2198.
[Li 2018] Li, M.; Deng, H.; Ma, R.; Luo, H.; Yao, B.; Su, X. Biochemical and mutational analyses of a Trametes pyranose oxidase and comparison of its mutants in breadmaking (2018), AMB Express, 8, 38 .